Vps29 (MGI:MGI:1928344)
GO-CAM causal activity model. Organism: Mus musculus.

Annotated activities:
- Vps29 acts causally upstream of or within Golgi to vacuole transport [sequence similarity: PMID 11062004]